Candidate Drosophila melanogaster genes, from OCR of the figure and alias matching: per, cyc, sgg, Pdp, vri

Caption: Comparison of the predicted and expected relationships between genes pertaining to the circadian rhythm pathway based on four honey bee microarray sub-data sets. Solid arrows (edges) denote direct relationships predicted and confirmed in the fruit fly KEGG pathway. Dashed arrows represent indirect relationships predicted and confirmed in the fruit fly KEGG pathway. The number besides each edge denotes the fraction of sub-data sets that supported the edge. Genes: Per = Period clock; Cyc = Cycle; Vri = Vrille; Pdp = Pyruvate dehydrogenase phosphatase 1; Sgg = Shaggy; Dbt = double-time.
Paper: Inference of gene pathways using mixture Bayesian networks. Younhee Ko, et al. BMC Syst Biol. 2009;3:54-54. PMC2701418, F1
Pathway figure: Comparison of the predicted and expected relationships between genes pertaining to the circadian rhythm pathway based on four honey bee microarray sub-data sets
